D-Galacturonic acid monohydrate (cpd30663) in ModelSEED biochemistry

Synonyms: D-(+)-Galacturonic acid monohydrate

Formed in:
- D-Galacturonic acid monohydrate [inside] <=> D-Galacturonic acid monohydrate [outside] (rxn39169)